FFAR1 (free fatty acid receptor 1)
Homo sapiens, PhosphoSitePlus regulatory sites

Protein type: GPCR, family 1; Membrane protein, integral; Membrane protein, multi-pass; Receptor, GPCR
UniProt: O14842

Modified sites with a known effect (1):
- S298 phosphorylation: ARTQGGKsQK_____ | function: receptor internalization, induced; intracellular localization; phosphorylation | process: signaling pathway regulation | note: induces ERK phosphorylation, induces FFA1 receptor signaling | PMID 35065200
